Organism: Homo sapiens
EC: 3.1.4.2
Specific function: May be involved in the negative regulation of skeletal muscle differentiation, independently of its glycerophosphocholine phosphodiesterase activity (By similarity).

Associated metabolites:
Glycerophosphocholine; Water; Choline; Glycerol 3-phosphate

Gene Ontology:
Biological process: small molecule metabolic process; glycerol metabolic process; glycerophospholipid biosynthetic process
Cellular component: cytosol
Molecular function: glycerophosphodiester phosphodiesterase activity; starch binding; glycerophosphocholine phosphodiesterase activity

Protein: Glycerophosphocholine phosphodiesterase GPCPD1 (gene GPCPD1, UniProt Q9NPB8, HMDBP11753, locus 20p12.3); also called Glycerophosphodiester phosphodiesterase 5